Complex: Serine/threonine-protein phosphatase 2A complex, B55 alpha variant
Organism: Homo sapiens
Complex Portal accession: CPX-2575
Assembly: Heterotrimer

Serine/threonine protein phosphatase complex with a central role in the control of cell cycle progression through mitosis. It also regulates the entry into mitosis at the G2/M checkpoint.

Properties: PP2A enzymes consist of heterotrimeric phosphatases comprise an elongated scaffolding “A” subunit, a catalytic “C” subunit, and a substrate-determining regulatory “B” subunit. The C subunit anchors at the C-terminal region of the A subunit, with its carboxyl-terminus sandwiched between the A and B subunits. The B subunit interacts with the N-terminal region of the A subunit.

Gene Ontology: protein phosphatase type 2A complex (GO:0000159); protein serine/threonine phosphatase activity (GO:0004722)

Components:
- PPP2R1A (Serine/threonine-protein phosphatase 2A 65 kDa regulatory subunit A alpha isoform, UniProt P30153), 1 copy
- PPP2R2A (Serine/threonine-protein phosphatase 2A 55 kDa regulatory subunit B alpha isoform, UniProt P63151), 1 copy
- PPP2CA (Serine/threonine-protein phosphatase 2A catalytic subunit alpha isoform, UniProt P67775), 1 copy

Comment: PSI-XML 2.5 interaction id 4355
EC: 3.1.3.16
Rhea reactions: RHEA:20629, RHEA:47004
PDB structures: 3DW8
Evidence: physical interaction evidence used in manual assertion (ECO:0000353); intact:EBI-64046795
References: PMID 18922469